phosphoethanolamine/phosphocholine phosphatase
Rhea reaction RHEA:10492

Enzyme classification: EC 3.1.3.75, phosphoethanolamine/phosphocholine phosphatase
Equation: phosphocholine + H2O = choline + phosphate
Left side:
- phosphocholine [choline phosphate(1−)]: CHEBI:295975; formula C5H13NO4P, charge -1; SMILES C[N+](C)(C)CCOP(=O)([O-])[O-]
- H2O [water]: CHEBI:15377; formula H2O, charge 0; SMILES O
Right side:
- choline: CHEBI:15354; formula C5H14NO, charge 1; SMILES C[N+](C)(C)CCO
- phosphate [hydrogenphosphate]: CHEBI:43474; formula HO4P, charge -2; SMILES O=P([O-])([O-])O
Reaction SMILES (left to right): C[N+](C)(C)CCOP(=O)([O-])[O-].[H]O[H]>>C[N+](C)(C)CCO.O=P([O-])([O-])O
Status: approved, chemically balanced.
Gene Ontology function: GO:0052731 phosphocholine phosphatase activity
Cross-references: EcoCyc RXN-5647; MetaCyc RXN-5647; KEGG R06871

Enzymes curated in Swiss-Prot (11 proteins, 8 organisms):
- Homo sapiens (Human): ALPL, Alkaline phosphatase, tissue-nonspecific isozyme (P05186; physiological direction left-to-right; experimental; PMID:41145834); PHOSPHO1, Phosphoethanolamine/phosphocholine phosphatase (Q8TCT1; experimental; PMID:15175005, PMID:39992810)
- Mus musculus (Mouse): Alpl, Alkaline phosphatase, tissue-nonspecific isozyme (P09242; physiological direction left-to-right; experimental; PMID:41145834); Phospho1, Phosphoethanolamine/phosphocholine phosphatase (Q8R2H9; by similarity)
- Pseudomonas aeruginosa (strain ATCC 15692 / DSM 22644 / CIP 104116 / JCM 14847 / LMG 12228 / 1C / PRS 101 / PAO1): pchP, Phosphorylcholine phosphatase (Q9HTR2; experimental; PMID:10387109, PMID:15886911, PMID:17106798, PMID:2116592)
- Bos taurus (Bovine): ALPL, Alkaline phosphatase, tissue-nonspecific isozyme (P09487; physiological direction left-to-right; by similarity)
- Danio rerio (Zebrafish) (Brachydanio rerio): phospho1, Probable phosphatase phospho1 (Q6DBV4; by similarity)
- Felis catus (Cat) (Felis silvestris catus): ALPL, Alkaline phosphatase, tissue-nonspecific isozyme (Q29486; physiological direction left-to-right; by similarity)
- Gallus gallus (Chicken): PHOSPHO1, Phosphoethanolamine/phosphocholine phosphatase (O73884; by similarity); ALPL, Alkaline phosphatase, tissue-nonspecific isozyme (Q92058; physiological direction left-to-right; by similarity)
- Rattus norvegicus (Rat): Alpl, Alkaline phosphatase, tissue-nonspecific isozyme (P08289; physiological direction left-to-right; by similarity)

Literature: PMID:21915373, PMID:15175005, PMID:16054448, PMID:9990301, PMID:14983068
